A KEGG ortholog group

## Pathways
  Viral protein interaction with cytokine and cytokine receptor (map04061)

## Functional classification
  KEGG Orthology (KO) > Brite Hierarchies > Viral protein families > Viral proteins
  Viral proteins > dsDNA viruses > Human herpesvirus 6
  Viral network perturbations [br03223.html] > Cytokine-cytokine receptor interaction

Name of this ortholog: HHV6 CCR2 chemokine agonist
KEGG ortholog K21040
Symbol: vCCL4b, U83

## References
  Luttichau HR et al. A highly selective CCR2 chemokine agonist encoded by human herpesvirus 6. J Biol Chem 278:10928-33 (2003) doi:10.1074/jbc.M211329200
